Regulon: SoxR regulon
Species: Xanthomonas axonopodis pv. citri str. 306
Database: RegPrecise 3
Biological process: Superoxide stress response
Effector: Paraquat
Regulator family: MerR
Regulator locus tag: XAC3000
Regulog: SoxR - Xanthomonadales
Regulator type: Transcription factor
Regulation mode: activator (repressor)
Size: 3 genes in 3 operons
Method: comparative genomics reconstruction; positions are relative to the first gene's start codon

Regulated operons:
Operon PF07690
  Site: ACCTCAACTTAGGTTGAGGC at -92 (score 6.2)
  PF07690 (XAC3001): Permease of the major facilitator superfamily
Operon XAC0314
  Site: ACCTCAACTGCGCTTGAGGT at -54 (score 6.1)
  XAC0314: Oxidative stress resistance protein
Operon soxR
  Site: GCCTCAACCTAAGTTGAGGT at -27 (score 6.2)
  soxR (XAC3000): Redox-sensitive transcriptional activator, MerR family
